Reaction: D-Ribose 5-phosphate + dATP <-> dAMP + 5-Phospho-alpha-D-ribose 1-diphosphate (SABIO-RK)

Spinacia oleracea: ribose-phosphate diphosphokinase (EC 2.7.6.1), PRS4 (Q9XGA1). Source: Implications of secondary structure prediction and amino acid sequence comparison of class I and class II phosphoribosyl diphosphate synthases on catalysis, regulation, and quaternary structure (PMID 11604537).
  - dATP + D-Ribose 5-phosphate => dAMP + 5-Phospho-alpha-D-ribose 1-diphosphate; activated by Mg2+; rate law Michaelis-Menten; recombinant; pH 7.6, 37 °C; Vmax 0.00025 ± 3.333e-06 mol s^-1 g^-1, concentration(D-Ribose 5-phosphate) 0.003 M, concentration(Mg2+) 0.01 M, Km(dATP) 8.4e-05 ± 5e-06 M, concentration(dATP) 0.000125 to 0.008 M